LexA regulon
Chloroflexus aggregans DSM 9485, RegPrecise 3

Biological process: SOS response
Effector: DNA damage
Regulator family: LexA
Regulator locus tag: Cagg_3234
Regulog: LexA - Chloroflexia
Regulator type: Transcription factor
Regulation mode: repressor
Size: 12 genes in 9 operons
Method: comparative genomics reconstruction; positions are relative to the first gene's start codon

Regulated operons:
Operon polA
  Site: GAGCACATTCGTGCGC at -207 (score 4.3)
  polA (Cagg_3590): DNA polymerase I (EC 2.7.7.7)
Operon recA-recX
  Sites: TCGTACACTTGTGCTA at -126 (score 5.1); TAGCACATATGTACGG at -107 (score 4.8)
  recA (Cagg_1747): Recombinase A
  recX (Cagg_1746): Regulatory protein RecX
Operon ssb
  Site: TAGCACAATAGTTCGA at -88 (score 4.5)
  ssb (Cagg_2703): Single-stranded DNA-binding protein
Operon Cagg_3684-gyrB
  Site: TCGAACATGTGTGCAA at -90 (score 5.1)
  Cagg_3684: Conserved hypothetical protein
  gyrB (Cagg_3685): DNA gyrase subunit B (EC 5.99.1.3)
Operon ruvB
  Site: GCGTACACCTGTGCGA at -37 (score 4.8)
  ruvB (Cagg_0868): Holliday junction DNA helicase RuvB
Operon ftsK
  Site: TCGCACAAATATGCTA at -152 (score 4.6)
  ftsK (Cagg_2352): Cell division protein FtsK
Operon Cagg_1574-Cagg_1573
  Site: AAGAACAATTGTTCTA at -127 (score 4.7)
  Cagg_1574: Conserved hypothetical protein
  Cagg_1573: Conserved hypothetical protein
Operon parB
  Site: TGGTACACTTGTTCGG at -73 (score 4.6)
  parB (Cagg_0177): Chromosome partitioning protein ParB
Operon uvdE
  Site: TCGAACAAATGTACTA at -86 (score 4.8)
  uvdE (Cagg_3654): UV damage repair endonuclease-like protein
